Pathway figure: Apoptosis intrinsic (endoplasmic reticulum (ER)) pathway
Paper: Apoptosis: Activation and Inhibition in Health and Disease. Sandra Georgina Solano-Gálvez, et al. Med Sci (Basel). 2018 Sep;6(3):54. PMC6163961, Figure 2
Text mining of the figure suggests these Homo sapiens genes: BAX, XBP1, ATF4, TRAF2, EIF2A, ATF6

Caption: Apoptosis intrinsic (endoplasmic reticulum (ER)) pathway. Schematic representation of the intrinsic pathway of apoptosis activation in the the endoplasmic reticulum. The main stimulus for this pathway is the misfolding of proteins and their subsequent accumulation in the endoplasmic reticulum. When the misfolded proteins reach a critical concentration, ER-located sensors (protein kinase RNA-like endoplasmic reticulum kinase (PERK), inositol-requiring protein 1 (IRE1a) and activating transcription factor 6 (ATF6)) will induce proteolytic degradation and a decrease in protein synthesis.
